# 3-oxoglutarate synthase
EC 2.3.1.333
Also called: EnPKS1; EnPKS2; PcPYKS1; HsPKS4

## Reactions in KEGG
  2 Malonyl-CoA + H2O <=> 3-Oxoglutarate + 2 CoA + CO2 (R13516)

## Pathways
  Tropane, piperidine and pyridine alkaloid biosynthesis (map00960)
  Biosynthesis of secondary metabolites (map01110)

## Orthologs
  3-oxoglutarate synthase (K28318)
